MNXR205860: reaction in the MetaNetX namespace

Reaction: D-glucuronate (MNXM1105765) + Isosorbide 5-Mononitrate (MNXM1372798) = Isosorbide 5-Mononitrate 2-Beta-D-Glucuronide (MNXM1560634) + H2O (WATER)
Not balanced or not checked.
Compounds:
- D-glucuronate (MNXM1105765; chebi:58720), C6H9O7, charge -1, SMILES O=C([O-])[C@H]1OC(O)[C@H](O)[C@@H](O)[C@@H]1O
- Isosorbide 5-Mononitrate (MNXM1372798; vmhM:isosorbide_5mn), C6H7NO6, charge 0, SMILES O=[N+]([O-])O[C@@H]1CO[C]2[C]1OC[C@@H]2O
- Isosorbide 5-Mononitrate 2-Beta-D-Glucuronide (MNXM1560634; vmhM:isosorbide_5mn_glc), C12H16NO12, charge -1, SMILES O=C([O-])C1O[C@@H](O[C@H]2CO[C@H]3[C@@H]2OC[C@H]3O[N+](=O)[O-])[C@@H](O)[C@@H](O)[C@@H]1O
- H2O (WATER; mnx:WATER), H2O, charge 0, SMILES [H]O[H]

The same reaction in each source database:
- VMH ISOSORBIDE_5MN_GLC_GLCAASE: Water + Isosorbide 5-Mononitrate 2-Beta-D-Glucuronide => D-glucuronate + Isosorbide 5-Mononitrate
- VMH ISOSORBIDE_5MN_GLC_GLCAASEe: Water + Isosorbide 5-Mononitrate 2-Beta-D-Glucuronide => D-glucuronate + Isosorbide 5-Mononitrate
- VMH ISOSORBIDE_5MN_GLC_GLCAASEepp: Water + Isosorbide 5-Mononitrate 2-Beta-D-Glucuronide => D-glucuronate + Isosorbide 5-Mononitrate
